MKRN3 (makorin ring finger protein 3)
Signalling relations curated in SPIKE. Organism: Homo sapiens.

- Interacts with: UBE2L6 (Y2H) [PMID 19549727]; UBE2D4 (Y2H) [PMID 19549727]; UBE2E3 (Y2H) [PMID 19549727]; ZMYND10 (Y2H) [PMID 19549727]; UBE2L3 (Y2H) [PMID 19549727]; UBE2V1 (Y2H) [PMID 19549727]; UBE2V2 (Y2H) [PMID 19549727]; UBE2D2 (Y2H) [PMID 19549727]; UBE2D1 (Y2H) [PMID 19549727]; UBE2I (Y2H) [PMID 19549727]; UBE2E1 (Y2H) [PMID 19549727]; UBE2D3 (Y2H) [PMID 19549727]